Mechanisms summary of acquired resistance to targeted therapy
Acquired resistance of cancer therapies: Mechanisms and perspectives. Manli Wang, et al. Chin Med J (Engl). 2026 Mar 13;139(9). PMC13120628, F3

Mechanisms summary of acquired resistance to targeted therapy. Target-dependent mutations: These mutations directly affect the target proteins of therapy, disrupting the drug’s ability to bind or its downstream signaling. Non-target-dependent resistance mechanisms: These mechanisms bypass the need for target mutations through activation of alternative signaling pathways or changes in the tumor microenvironment. AKT: Protein kinase B; ATP: Adenosine triphosphate; CAFs: Cancer-associated fibroblasts; EMT: Epithelial-mesenchymal transition; EGFR: Epidermal growth factor receptor; ERK: Extracellular signal-regulated kinase; HER2: Human epidermal growth factor receptor 2; KRAS: Kirsten rat sarcoma viral oncogene homolog; MAPK: Mitogen-activated protein kinase; MAP2K: MAP kinase kinase; mTOR: Mammalian target of rapamycin; MET: Mesenchymal-epithelial transition factor; PIK3CA: Phosphatidylinositol-4,5-bisphosphate 3-kinase catalytic subunit alpha; PI3K: Phosphatidylinositol 3-kinase; PIK3R1: Phosphoinositide-3-kinase regulatory subunit 1; SCLC: Small cell lung cancer; SCC: Squamous cell carcinoma; TGF-β: Transforming growth factor beta; TKI: Tyrosine kinase inhibitor; p53: Tumor protein p53; VEGF: Vascular endothelial growth factor

Possible Homo sapiens genes, matched automatically to the figure's text: EGFR, KRAS, ALK
